VDR (Homo sapiens): relations recorded in Comparative Toxicogenomics Database (part 2 of 2)
This database curates links between chemicals and genes. Its gene-to-gene pairs are inferred by rule, often only because both genes are linked to the same chemical, so the cited papers may not show a direct effect.

VDR changes the state of RAN [PMID 19515364, 20692022, 23433214, 28903495]; RAP1B [PMID 19515364, 20692022, 23433214, 28903495]; RBM12 [PMID 19515364, 20692022, 23433214, 28903495]; RBM26 [PMID 19515364, 20692022, 23433214, 28903495]; RBM5 [PMID 19515364, 20692022, 23433214, 28903495]; RBM6 [PMID 19515364, 20692022, 23433214, 28903495]; REL [PMID 23114885, 27450565]; RELA [PMID 16782692, 23114885, 27450565, 31472180]; RFX3 [PMID 19515364, 20692022, 23433214, 28903495]; RLIG1 [PMID 19515364, 20692022, 23433214, 28903495]; RNF146 [PMID 19515364, 20692022, 23433214, 28903495]; RNF38 [PMID 19515364, 20692022, 23433214, 28903495]; RNMT [PMID 19515364, 20692022, 23433214, 28903495]; RPRD2 [PMID 19515364, 20692022, 23433214, 28903495]; RPS6KA2 [PMID 19515364, 20692022, 23433214, 28903495]; RPS6KL1 [PMID 19515364, 20692022, 23433214, 28903495]; RSPRY1 [PMID 19515364, 20692022, 23433214, 28903495]; RTN4 [PMID 19515364, 20692022, 23433214, 28903495]; RUFY1 [PMID 19515364, 20692022, 23433214, 28903495]; RUNX1T1 [PMID 19515364, 20692022, 23433214, 28903495]; RXRA [PMID 11779144, 25498546]; S100A9 [PMID 19515364, 20692022, 23433214, 23896426]; S100B [PMID 25728017, 30076900]; SAP30BP [PMID 19515364, 20692022, 23433214, 28903495]; SAT2 [PMID 19515364, 20692022, 23433214, 28903495].
VDR changes the state of SBF1 [PMID 19515364, 20692022, 23433214, 28903495]; SCG3 [PMID 19515364, 20692022, 23433214, 28903495]; SDHC [PMID 19515364, 20692022, 23433214, 28903495]; SEC31A [PMID 19515364, 20692022, 23433214, 28903495]; SELENOP [PMID 16451871, 19515364, 20692022, 23433214, 23896426, 25728017]; SEMA6A [PMID 19515364, 20692022, 23433214, 28903495]; SERPINA1 [PMID 19515364, 20692022, 23433214, 23896426]; SERPINA3 [PMID 19515364, 20692022, 23433214, 23896426]; SERPINB3 [PMID 19515364, 20692022, 23433214, 23896426]; SEZ6L [PMID 19515364, 20692022, 23433214, 28903495]; SFXN1 [PMID 19515364, 20692022, 23433214, 28903495]; SH3KBP1 [PMID 19515364, 20692022, 23433214, 28903495]; SHC3 [PMID 19515364, 20692022, 23433214, 28903495]; SHKBP1 [PMID 19515364, 20692022, 23433214, 28903495]; SKA2 [PMID 19515364, 20692022, 23433214, 28903495]; SLC18A2 [PMID 7912402, 27450565]; SLC22A4 [PMID 25490951, 25728017]; SLC6A2 [PMID 11082428, 27450565]; SMIM7 [PMID 19515364, 20692022, 23433214, 28903495]; SMPD4 [PMID 19515364, 20692022, 23433214, 28903495]; SMR3B [PMID 19515364, 20692022, 23433214, 23896426]; SNAP25 [PMID 19515364, 20692022, 23433214, 28903495]; SNRPA1 [PMID 19515364, 20692022, 23433214, 28903495]; SNW1 [PMID 19515364, 20692022, 23433214, 28903495]; SOD1 [PMID 23612299, 27450565].
VDR changes the state of SOD2 [PMID 23114885, 27450565]; SPATS2L [PMID 19515364, 20692022, 23433214, 28903495]; SPTAN1 [PMID 19515364, 20692022, 23433214, 28903495]; SQSTM1 [PMID 19515364, 20692022, 23433214, 28903495]; SRC [PMID 19608869, 25963508]; SREBF1 [PMID 20079722, 25498546, 27324795, 30140005]; SREBF2 [PMID 25498546, 27324795]; SS18L1 [PMID 19515364, 20692022, 23433214, 28903495]; ST8SIA2 [PMID 19515364, 20692022, 23433214, 28903495]; STARD3NL [PMID 19515364, 20692022, 23433214, 28903495]; STAU2 [PMID 19515364, 20692022, 23433214, 28903495]; SYNE2 [PMID 19515364, 20692022, 23433214, 28903495]; TAC1 [PMID 19515364, 20692022, 23433214, 28903495]; TACC2 [PMID 19515364, 20692022, 23433214, 28903495]; TAF2 [PMID 19515364, 20692022, 23433214, 28903495]; TAGLN3 [PMID 19515364, 20692022, 23433214, 28903495]; TBC1D7 [PMID 19515364, 20692022, 23433214, 28903495]; TCF12 [PMID 19515364, 20692022, 23433214, 28903495]; TCP1 [PMID 19515364, 20692022, 23433214, 28903495]; TERF1 [PMID 19515364, 20692022, 23433214, 28903495]; TF [PMID 10798623, 15703452, 19515364, 20692022, 21792595, 23433214 and 2 more]; TIA1 [PMID 19515364, 20692022, 23433214, 28903495]; TM7SF3 [PMID 19515364, 20692022, 23433214, 28903495]; TM9SF3 [PMID 19515364, 20692022, 23433214, 28903495]; TMEM14A [PMID 19515364, 20692022, 23433214, 28903495].
VDR changes the state of TMEM263 [PMID 19515364, 20692022, 23433214, 28903495]; TMEM9B [PMID 19515364, 20692022, 23433214, 28903495]; TMOD2 [PMID 19515364, 20692022, 23433214, 28903495]; TNF [PMID 20600710, 25728017]; TNFRSF1A [PMID 19608869, 25963508]; TNK2 [PMID 19515364, 20692022, 23433214, 28903495]; TPD52L2 [PMID 19515364, 20692022, 23433214, 28903495]; TRAK2 [PMID 19515364, 20692022, 23433214, 28903495]; TRAPPC12 [PMID 19515364, 20692022, 23433214, 28903495]; TRIM16 [PMID 19515364, 20692022, 23433214, 28903495]; TSC2 [PMID 19515364, 20692022, 23433214, 28903495]; TSG101 [PMID 19515364, 20692022, 23433214, 28903495]; TSPAN5 [PMID 19515364, 20692022, 23433214, 28903495]; TTL [PMID 19515364, 20692022, 23433214, 28903495]; TXN [PMID 18321861, 25728017]; U2AF1 [PMID 19515364, 20692022, 23433214, 28903495]; UBE2B [PMID 19515364, 20692022, 23433214, 28903495]; UBE2J2 [PMID 19515364, 20692022, 23433214, 28903495]; UBE2K [PMID 19515364, 20692022, 23433214, 28903495]; UBE2Q2 [PMID 19515364, 20692022, 23433214, 28903495]; UBE2R2 [PMID 19515364, 20692022, 23433214, 28903495]; UBE2V1 [PMID 19515364, 20692022, 23433214, 28903495]; UBFD1 [PMID 19515364, 20692022, 23433214, 28903495]; UPF3A [PMID 19515364, 20692022, 23433214, 28903495]; UQCRB [PMID 19515364, 20692022, 23433214, 28903495].
VDR changes the state of USP10 [PMID 19515364, 20692022, 23433214, 28903495]; USP12 [PMID 19515364, 20692022, 23433214, 28903495]; USP32 [PMID 19515364, 20692022, 23433214, 28903495]; VAV2 [PMID 19515364, 20692022, 23433214, 28903495]; VCAN [PMID 19515364, 20692022, 23433214, 28903495]; VEGFA [PMID 19515364, 20692022, 23433214, 28903495]; WIPI2 [PMID 19515364, 20692022, 23433214, 28903495]; WNK1 [PMID 19515364, 20692022, 23433214, 28903495]; WRAP73 [PMID 19515364, 20692022, 23433214, 28903495]; YBX1 [PMID 19515364, 20692022, 23433214, 28903495]; ZC3H7A [PMID 19515364, 20692022, 23433214, 28903495]; ZCCHC17 [PMID 19515364, 20692022, 23433214, 28903495]; ZFAND1 [PMID 19515364, 20692022, 23433214, 28903495]; ZFAND3 [PMID 19515364, 20692022, 23433214, 28903495]; ZFAND5 [PMID 19515364, 20692022, 23433214, 28903495]; ZFAND6 [PMID 19515364, 20692022, 23433214, 28903495]; ZFYVE27 [PMID 19515364, 20692022, 23433214, 28903495]; ZIM2 [PMID 19515364, 20692022, 23433214, 28903495]; ZMIZ1 [PMID 19515364, 20692022, 23433214, 28903495].
VDR controls consumption of Ca ++ [PMID 15883634, 16048257]; desmosterol [PMID 25498546]; tyramine [PMID 27450565].
VDR controls expression of ABCB1 [PMID 19460946, 26366751]; ABCC3 [PMID 30419252]; ACTA2 [PMID 20043299]; ALPL [PMID 12521655]; BGLAP [PMID 12521655]; CAMP [PMID 19733911]; CDH1 [PMID 15489543, 31472180]; CDH2 [PMID 26210580]; CDKN1A [PMID 20153625]; CLDN1 [PMID 31472180]; COMT [PMID 27450565]; CYP1A1 [PMID 22837390]; CYP24A1 [PMID 15489543, 18180267, 19106115, 20153625, 21115105, 21311750 and 1 more]; CYP3A4 [PMID 15489543, 15578590, 18645036, 20153625, 21742782, 26366751]; CYP7A1 [PMID 19106115]; DRD2; HMOX1 [PMID 31472180]; HOXA10 [PMID 16632680]; MAOA [PMID 27450565]; NFE2L2 [PMID 31472180]; NR0B2 [PMID 30419252]; OCLN [PMID 31472180]; PTHLH [PMID 21664243]; SIRT1 [PMID 31472180]; SLC18A2.
VDR controls expression of SLC30A10; SLCO1A2 [PMID 22474172]; TH [PMID 26210580]; TJP1 [PMID 31472180]; TRPV6 [PMID 15489543, 18180267, 20153625, 26366751].
VDR controls production of (R)-noradrenaline [PMID 27450565]; 3-methoxytyramine [PMID 27450565]; Mercury [PMID 25728017]; cholesterol [PMID 25498546]; dopamine [PMID 27450565]; homovanillic acid [PMID 27450565]; lead(0) [PMID 19515364, 20692022, 23433214]; lipid [PMID 20079722]; zinc protoporphyrin [PMID 25963508].
VDR has its expression controlled by APP [PMID 22029407]; CD247; CD28; CD3D; CD3E; CD3G; CEBPA [PMID 32623605]; ESR1 [PMID 15664452]; ESR2 [PMID 15664452]; INS [PMID 33836827]; NOG [PMID 27188386]; TGFB1 [PMID 30165855, 33309619]; TP73 [PMID 17716971].
VDR has its state changed by ABCA1 [PMID 15983222, 16051528, 20655299, 22022523]; ABCG5 [PMID 15696852, 16051528]; ABCG8 [PMID 15696852, 16051528]; ADIPOQ [PMID 17088408, 19081562]; AGER [PMID 16051528, 20372816]; AHR [PMID 16051528, 22234961]; AKR1C3 [PMID 17088408, 19010312, 20036328]; ALDH1A1 [PMID 22474172, 27793605]; ALDH1A2 [PMID 10862743, 12547725, 16166285, 16368932, 16818722, 16982809 and 4 more]; ALDH1A3 [PMID 16207763, 16836633, 17473173, 17526768, 18831967, 21138835 and 1 more]; APOA1 [PMID 15983222, 16051528, 19797938, 23041272, 25204422]; BMP15 [PMID 17088408, 22366471]; BMP2 [PMID 17088408, 23313114]; CAV3 [PMID 16051528, 19221014]; CD247 [PMID 7530193, 9525346, 10470102, 10799658, 10875257, 10927029 and 49 more]; CD28 [PMID 7530193, 9525346, 10470102, 10799658, 10875257, 10927029 and 49 more]; CD3D [PMID 7530193, 9525346, 10470102, 10799658, 10875257, 10927029 and 49 more]; CD3E [PMID 7530193, 9525346, 10470102, 10799658, 10875257, 10927029 and 49 more]; CD3G [PMID 7530193, 9525346, 10470102, 10799658, 10875257, 10927029 and 49 more]; CETP [PMID 16051528]; CGA [PMID 17088408, 19501113, 20378682, 22451503]; CGB3 [PMID 8263139, 17088408, 18191855, 19368227, 20130263, 22429990 and 2 more]; CGB5 [PMID 8263139, 17088408, 18191855, 19368227, 20130263, 22429990 and 2 more]; CGB8 [PMID 8263139, 17088408, 18191855, 19368227, 20130263, 22429990 and 2 more]; COMT [PMID 15288375, 17088408].
VDR has its state changed by CXCL8 [PMID 19244278, 22837390, 28238931]; CYP19A1 [PMID 9435150, 16024248, 16030167, 16054388, 16569475, 17088408 and 4 more]; CYP1A1 [PMID 16051528, 17088408, 22234961, 31374317]; CYP1A2 [PMID 12814970, 17088408]; CYP1B1 [PMID 15479032, 17088408]; CYP26A1 [PMID 18059332, 22474172]; CYP26B1 [PMID 22474172, 29379198]; CYP27A1 [PMID 12531903, 16051528]; CYP27B1 [PMID 7530193, 9525346, 10470102, 10799658, 10875257, 10927029 and 51 more]; CYP2C19 [PMID 9714305, 17088408]; CYP7A1 [PMID 16051528, 30709899]; DHCR24 [PMID 16051528, 23042211]; DHCR7 [PMID 15896653, 16051528, 16446309]; ESR1 [PMID 16061840, 17088408]; ESRRA [PMID 17088408, 20351196]; FDFT1 [PMID 16051528, 17483544]; FGF19 [PMID 16051528, 30996006]; FGF23 [PMID 7530193, 9525346, 10470102, 10799658, 10875257, 10927029 and 51 more]; FGF8 [PMID 17088408]; FGF9 [PMID 17088408, 22798350]; FSHB [PMID 8263139, 17028438, 17088408, 18535249, 19081562, 19501113 and 12 more]; GC [PMID 6894152, 7530193, 9525346, 10470102, 10799658, 10875257 and 49 more]; GCLC [PMID 18556457, 21229763]; GDF9 [PMID 17088408, 22366471]; HCAR2 [PMID 16386710, 22474172].
VDR has its state changed by HCAR3 [PMID 16386710, 22474172]; HMGCR [PMID 16051528, 23063590]; HMOX1 [PMID 21660147, 22474172]; HSD17B1 [PMID 16054388, 17088408, 18855374]; HSD17B12 [PMID 16166196, 17088408, 17280614, 17641292]; HSD17B2 [PMID 16054388, 17088408]; HSD17B4 [PMID 16054388, 17088408]; HSD17B7 [PMID 16054388, 17088408]; HSPA1A [PMID 19244278, 22837390, 31730894]; IGF1 [PMID 17088408, 17656051, 19081562, 21239528, 21315524, 22798350 and 2 more]; IGF2 [PMID 17088408, 24055520]; IRS1 [PMID 10591678, 16051528]; KL [PMID 17710231, 21917910]; LDLR [PMID 12477733, 16051528, 16477808]; LHB [PMID 8263139, 17088408, 19394185, 23433069]; MAPK1 [PMID 20371703]; MAPK3 [PMID 20371703]; MIR125A [PMID 16051528, 33952798]; MSR1 [PMID 16051528, 20372816]; MVK [PMID 12477733, 16051528, 24073415]; NAMPT [PMID 17088408, 23315983]; NCOA1 [PMID 10037600, 15688032, 20371703, 25279795]; NCOR1 [PMID 20371703]; NCOR2 [PMID 20371703]; NR1H4 [PMID 16051528, 30996006].
VDR has its state changed by PLD2 [PMID 16051528, 16118212]; PON1 [PMID 12615663, 16051528, 16229851, 16331452]; PPARG [PMID 12044893, 16051528, 16946405, 20372816, 22474172]; PPARGC1A [PMID 20371703]; PRL [PMID 2943108, 12650681, 17088408]; PTGDS [PMID 16386710, 22474172]; PTGS1 [PMID 16386710, 22474172]; PTH [PMID 7530193, 9525346, 10470102, 10799658, 10875257, 10927029 and 49 more]; RDH10 [PMID 16982809, 22474172]; RXRA [PMID 25279795]; SDR16C5 [PMID 22474172, 27793605]; SLC22A11 [PMID 20639259, 33033332]; SLC22A12 [PMID 20639259, 33033332]; SLC22A6 [PMID 17088408, 21244849]; SLC22A8 [PMID 17088408, 21244849]; SLC39A8 [PMID 18556457, 21229763]; SLCO1B1 [PMID 14525957, 15489543, 15578590, 15824121, 16484501, 16534140 and 16 more]; SLCO1B3 [PMID 14525957, 15489543, 15578590, 15824121, 16484501, 16534140 and 15 more]; SP1 [PMID 18556457, 21229763]; SRC [PMID 16051528, 30996006]; SREBF2 [PMID 16051528, 16946405, 28057006, 33677747]; SULT1E1 [PMID 17088408]; SULT2A1 [PMID 14525957, 15489543, 15578590, 15824121, 16484501, 17963371 and 14 more]; TGFB1 [PMID 17088408, 18635743]; TNF [PMID 16030167, 17088408].
VDR has its state changed by UBE2I [PMID 16051528, 33677747].
VDR is affected by 1-chloro-2,4-dinitrobenzene [PMID 17374397]; 17beta-estradiol [PMID 1315250, 15930183, 17088408, 23019147, 30165855, 31614463 and 1 more]; 1alpha,25-dihydroxy-2beta-(3-hydroxypropoxy)vitamin D3 [PMID 20947021]; 1alpha,25-dihydroxyvitamin D2 [PMID 22751936]; 2,3,7,8-tetrachlorodibenzodioxine [PMID 15667827, 20106945, 22903824, 24058054, 26159488, 28011154 and 1 more]; 2-(2-amino-3-methoxyphenyl)chromen-4-one [PMID 15879110, 15930183]; 2-palmitoylglycerol [PMID 37199045]; 24,25-Dihydroxyvitamin D [PMID 17997857]; 3-isobutyl-1-methyl-7H-xanthine [PMID 33836827]; 3-oxo-5beta-cholanic acid [PMID 15708356, 21291553]; 3-phenoxybenzoic acid; 4-hydroxyphenyl retinamide [PMID 17024972]; 5-aza-2'-deoxycytidine [PMID 17891453]; 8-Br-cAMP [PMID 22079614]; 9-cis-retinoic acid [PMID 12898515, 16204233, 16936639]; BKM120 [PMID 36139627]; CGP 52608 [PMID 28238834]; FREE Fe [PMID 20368581]; Falecalcitriol [PMID 16059639]; GW 501516 [PMID 19667161]; Goe 6976 [PMID 15879110]; Iron [PMID 20368581]; LY294002 [PMID 18829283]; Maxacalcitol [PMID 7530193]; N(alpha)-methyl-L-tryptophan [PMID 31054353].
VDR is affected by O-methyleugenol [PMID 32234424]; PP2 [PMID 15930183]; Phosphorus [PMID 17715259]; Resveratrol [PMID 12710998, 15280659, 16267019]; U0126 [PMID 15331595, 15879110, 17088408, 20371703, 24819614]; Vitamin D metabolite [PMID 16280049, 21917910, 30698894, 33309619, 33836827]; Zinc deficiency [PMID 18356318]; afimoxifene [PMID 8593782]; aflatoxin B1 [PMID 22100608, 23630614, 25378103, 25483621, 32234424, 36066700]; aldehyde [PMID 25014914]; alfacalcidol [PMID 17997857, 19581390, 20947021]; all-trans-retinoic acid [PMID 7662588, 11504768, 15977162, 22474172, 33167477]; alpha-linolenic acid [PMID 19667161]; alpha-naphthoflavone [PMID 19244278]; anthra[1,9-cd]pyrazol-6(2H)-one [PMID 15930183]; aristolochic acid A [PMID 33212167]; arsenite(3-) [PMID 15037631, 31646340]; bafilomycin A1 [PMID 30698894]; benzo[a]pyrene [PMID 19244278, 22837390, 27901495, 32234424]; bezafibrate [PMID 19667161]; biphenyl-2-ol; bisdemethoxycurcumin [PMID 22029407]; bisphenol A [PMID 33836827]; butanal [PMID 26079696]; cadmium atom [PMID 31646340, 35301059].
VDR is affected by cadmium dichloride [PMID 21229763, 25596134]; calcidiol [PMID 17997857, 21291553, 24792400]; calciol [PMID 17024972, 22474172, 36066700]; calcipotriol [PMID 7530193, 30419252]; calcitriol [PMID 7662588, 8243807, 8593782, 9348195, 9525346, 11158396 and 48 more]; carnosic acid [PMID 11504768]; chenodeoxycholic acid [PMID 20006981]; chloroacetaldehyde [PMID 25596134]; cholanic acid; cholesterol; cholic acid [PMID 20371703]; cisplatin [PMID 27594783]; copper(II) sulfate [PMID 19549813]; curcumin [PMID 20153625]; cyclosporin A [PMID 25596134]; daunorubicin [PMID 25257666]; desferrioxamine B [PMID 20368581]; dexamethasone [PMID 10694374, 20006981, 22733784, 33836827]; diallyl trisulfide [PMID 34995734]; dicrotophos [PMID 28302478]; dioxygen [PMID 25596134]; disodium selenite [PMID 16928829]; docosahexaenoic acid [PMID 19667161]; dorsomorphin [PMID 27188386]; doxorubicin [PMID 17716971, 25257666, 29803840].
VDR is affected by endosulfan [PMID 26159488]; entinostat [PMID 27188386]; estriol [PMID 14992164, 15775415]; estrogen; etoposide [PMID 17716971]; eugenol [PMID 17374397]; flucythrinate; fulvestrant [PMID 15930183, 17088408, 31646340]; genistein [PMID 12710998, 15955619, 17088408]; glycitein [PMID 17088408]; idarubicin [PMID 25257666]; isopentenyl diphosphate [PMID 15879110]; kaempferol [PMID 26366751]; ketoconazole [PMID 16280049, 24792400]; lacidipine [PMID 25257666]; lactacystin [PMID 24792400]; lead diacetate [PMID 21229763]; lipopolysaccharide [PMID 15876428]; lithocholic acid [PMID 15489543, 15578590, 15824121, 18515093, 20006981, 20153625 and 7 more]; manidipine [PMID 25257666]; methotrexate [PMID 21678067]; methoxsalen [PMID 30419252]; nickel atom [PMID 14575637]; nickel sulfate [PMID 17374397, 22714537]; okadaic acid [PMID 16059639].
VDR is affected by paracetamol [PMID 29067470]; paricalcitol [PMID 17715259]; pentanal [PMID 26079696]; perfluorooctanoic acid [PMID 33033332]; phenothrin; phorbol 13-acetate 12-myristate [PMID 9348195, 11504768, 20006981]; pirinixic acid [PMID 19667161]; potassium chromate [PMID 22714537]; prednisone [PMID 7662588]; promegestone [PMID 7662588]; propanal [PMID 26079696]; pyridaben [PMID 20143881]; quercetin [PMID 26366751]; rotenone [PMID 20143881]; saracatinib [PMID 20371703]; silicon dioxide [PMID 25895662, 30698894]; silver molecular entity [PMID 29703973]; sodium arsenite [PMID 22714537, 34032870]; sotorasib [PMID 36139627]; staurosporine [PMID 18832097]; sunitinib [PMID 31533062]; suramin [PMID 15930183]; tamoxifen [PMID 12710998]; tocopherol [PMID 12032296]; trametinib [PMID 36139627].
VDR is affected by trichostatin A [PMID 14575637, 17891453, 22466564]; valproic acid [PMID 21115105, 23179753, 24383497, 25979313, 26272509, 27188386 and 3 more].
VDR is in a complex with BGLAP; CAMP; CDC25A; COMT; CTNNB1; CYP1A1; CYP24A1; CYP7A1; HNF4A; HOXA10; HR; JUN; MED1 [PMID 9637681, 10235266]; MXD1; MYC; NCOA1; NCOA2; NCOA3; NCOR1; NCOR2; NR0B1; NR0B2; NRIP1; PPARGC1A; PPARGC1B.
VDR is in a complex with RARA; RORA; RUNX2; RXRA [PMID 8164684, 14681455, 15225774, 20171278, 22179700, 24466413 and 1 more]; SLC30A10; SLCO1A2; SP1; TRPV6.